Relations of Homo sapiens ACAT1 in PhosphoSitePlus, through Pathway Commons

ACAT1 has its phosphorylation controlled by FGFR1 [PMID 19702290, 27867011].